Text mining of the figure suggests these Homo sapiens genes: ACTA2, ACTG2, LRPAP1, ACTA1, ACTG1, AKAP9, ACTC1, ACTB

Caption: Model of cAMP/Epac1-induced endothelial barrier function requiring integrins. cAMP activation of Epac1 triggers 2 pathways: Epac mediates GTP-loading of Rap GTPases, which promotes cortical actin and VE-cadherin-induced cell-cell adhesion, and Epac activation of AKAP9 promotes microtubule growth. This pathway drives integrin adhesion at cell-cell borders. The coordinated function of VE-cadherin and integrins at junctional sites enhances endothelial cell barrier properties in response to cAMP-mediated activation of Epac.
Paper: AKAP9 regulation of microtubule dynamics promotes Epac1-induced endothelial barrier properties. Seema Sehrawat, et al. Blood. 2011 Jan 13;117(2):708-718. PMC3031489, F7
Pathway figure: Model of cAMP/Epac1-induced endothelial barrier function requiring integrins
